ModelSEED biochemistry: reactions without an EC number (Primary Database) (part 18 of 108)

21104 reactions.

2 Cytochrome c3+ + 2-Chloroethanol <=> 2 Cytochrome c2+ + 2-Chloroethanal
  2-chloroethanol:cytochrome c oxidoreductase, rxn39494; KEGG R05285
2 H+ + 4-Hydroxybenzoyl-CoA + Reducedferredoxin <=> H2O + Benzoyl-CoA + Oxidizedferredoxin
  benzoyl-CoA:acceptor oxidoreductase, rxn39495; KEGG R05316
UDP-glucose + Evodin => UDP + Glucosyl-limonin
  UDP-glucose:limonin glucosyltransferase, rxn39496; KEGG R05325; not balanced as written (MI:O:1|CI:-2)
Phospholipid + 1,2-Diacyl-sn-glycerol <=> Triglyceride + Lysophospholipid
  Phospholipid:1,2-diacyl-sn-glycerol O-acyltransferase, rxn39497; KEGG R05333
O2 + H+ + Cl- + FADH2 + 4-Dedimethylamino-4-oxo-anhydrotetracycline => 2 H2O + FAD + 4-Dedimethylamine-4-oxo-anhydro-7-Cl-tetracycline
  4-keto-anhydrotetracycline:FADH2 oxidoreductase (7-halogenating), rxn39500; KEGG R05456
NADH + O2 + H+ + Phenylacetic acid => H2O + NAD + 2-Hydroxyphenylacetate
  unnamed reaction, rxn39501; KEGG R05487
O2 + 2-Oxoglutarate + 4-CPA => CO2 + Succinate + Glyoxalate + p-Chlorophenol
  unnamed reaction, rxn39502; KEGG R05493
NADPH + O2 + H+ + Erythromycin B => H2O + NADP + Abomacetin
  erythromycin-B,NADPH:oxygen oxidoreductase (12-hydroxylating), rxn39503; KEGG R05521; MetaCyc RXN-12926
L-Arginine + 1D-1-Guanidino-3-amino-1,3-dideoxy-scyllo-inositol 6-phosphate <=> Ornithine + Streptidine 6-phosphate
  unnamed reaction, rxn39506; KEGG R05547; MetaCyc RXN-11099
UDPMurAc(oyl-L-Ala-D-gamma-Glu-L-Lys-D-Ala-D-Ala) + di-trans,poly-cis-Undecaprenyl phosphate <=> UMP + MurAc(oyl-L-Ala-D-gamma-Glu-L-Lys-D-Ala-D-Ala)-diphospho- undecaprenol
  UDPMurAc(oyl-L-Ala-D-gamma-Glu-L-Lys-D-Ala-D-Ala):undecaprenyl-phosphate phospho-N-acetylmuramoyl-pentapeptide-transferase, rxn39510; KEGG R05629; Rhea 21920, 21921, 21922, 21923
2 H2O + 3-(Acyloxy)acyl group of bacterial toxin <=> 3-Hydroxyacyl group of bacterial toxin + 2 Fatty acid
  acyloxyacyl hydrolase, rxn39511; KEGG R05792
UDP-N-acetylglucosamine + (Gal)1(GalNAc)1(GlcNAc)1(Ser/Thr)1 <=> UDP + (Gal)1(GalNAc)1(GlcNAc)2
  unnamed reaction, rxn39514; KEGG R05901; not balanced as written (CPDFORMERROR)
UDP-N-acetylglucosamine + Galactosylgloboside <=> UDP + (Gal)3(GalNAc)1(Glc)1(GlcNAc)1(Cer)1
  unnamed reaction, rxn39515; KEGG R05902; not balanced as written (CPDFORMERROR)
UDP-galactose + (Gal)3(GalNAc)1(Glc)1(GlcNAc)1(Cer)1 <=> UDP + (Gal)4(GalNAc)1(Glc)1(GlcNAc)1(Cer)1
  unnamed reaction, rxn39516; KEGG R05903; not balanced as written (CPDFORMERROR)
GDP-L-fucose + (Gal)4(GalNAc)1(Glc)1(GlcNAc)1(Cer)1 <=> GDP + (Gal)4(GalNAc)1(Glc)1(GlcNAc)1(LFuc)1(Cer)1
  unnamed reaction, rxn39517; KEGG R05904; not balanced as written (CPDFORMERROR)
CMP-N-acetylneuraminate + PA5 <=> CMP + PA6
  unnamed reaction, rxn39518; KEGG R05905; not balanced as written (CPDFORMERROR)
CMP-N-acetylneuraminate + PA4 <=> CMP + PA6
  unnamed reaction, rxn39519; KEGG R05906; not balanced as written (CPDFORMERROR)
UDP-N-acetyl-D-galactosamine + Protein serine <=> UDP + Tn antigen
  unnamed reaction, rxn39520; KEGG R05907; not balanced as written (CPDFORMERROR)
UDP-galactose + Tn antigen <=> UDP + D-Galactosyl-3-(N-acetyl-beta-D-galactosaminyl)-L-serine
  unnamed reaction, rxn39521; KEGG R05908; not balanced as written (CPDFORMERROR)
UDP-N-acetylglucosamine + Tn antigen <=> UDP + (GalNAc)1(GlcNAc)1(Ser/Thr)1
  unnamed reaction, rxn39522; KEGG R05909; not balanced as written (CPDFORMERROR)
UDP-N-acetylglucosamine + Tn antigen <=> UDP + (GalNAc)1(GlcNAc)1(Ser/Thr)1
  unnamed reaction, rxn39523; KEGG R05910; not balanced as written (CPDFORMERROR)
CMP-N-acetylneuraminate + Tn antigen <=> CMP + Sialyl-Tn antigen
  unnamed reaction, rxn39524; KEGG R05911; not balanced as written (CPDFORMERROR)
UDP-N-acetylglucosamine + D-Galactosyl-3-(N-acetyl-beta-D-galactosaminyl)-L-serine <=> UDP + (Gal)1(GalNAc)1(GlcNAc)1(Ser/Thr)1
  unnamed reaction, rxn39525; KEGG R05912; not balanced as written (CPDFORMERROR)
CMP-N-acetylneuraminate + D-Galactosyl-3-(N-acetyl-beta-D-galactosaminyl)-L-serine <=> CMP + (Gal)1(GalNAc)1(Neu5Ac)1(Ser/Thr)1
  unnamed reaction, rxn39526; KEGG R05913; not balanced as written (CPDFORMERROR)
CMP-N-acetylneuraminate + (Gal)1(GalNAc)1(Neu5Ac)1(Ser/Thr)1 <=> CMP + (Gal)1(GalNAc)1(Neu5Ac)2(Ser/Thr)1
  unnamed reaction, rxn39527; KEGG R05914; not balanced as written (CPDFORMERROR)
UDP-N-acetylglucosamine + (GalNAc)1(GlcNAc)1(Ser/Thr)1 <=> UDP + (GalNAc)1(GlcNAc)2(Ser/Thr)1
  unnamed reaction, rxn39528; KEGG R05915; not balanced as written (CPDFORMERROR)
H2O + (GlcNAc)1(Ino-P)1 <=> Acetate + (GlcN)1(Ino-P)1
  unnamed reaction, rxn39529; KEGG R05917; not balanced as written (CPDFORMERROR)
Phosphatidylethanolamine + (GlcN)1(Ino(acyl)-P)1(Man)1 <=> 1,2-Diacyl-sn-glycerol + (GlcN)1(Ino(acyl)-P)1(Man)1(EtN)1(P)1
  unnamed reaction, rxn39530; KEGG R05920; not balanced as written (CPDFORMERROR)
Dolichyl phosphate D-mannose + (GlcN)1(Ino(acyl)-P)1(Man)1(EtN)1(P)1 <=> Dolichyl phosphate + (GlcN)1(Ino(acyl)-P)1(Man)2(EtN)1(P)1
  unnamed reaction, rxn39531; KEGG R05921; not balanced as written (CPDFORMERROR)
Phosphatidylethanolamine + (GlcN)1(Ino(acyl)-P)1(Man)4(EtN)1(P)1 <=> 1,2-Diacyl-sn-glycerol + (GlcN)1(Ino(acyl)-P)1(Man)4(EtN)2(P)2
  unnamed reaction, rxn39532; KEGG R05923; not balanced as written (CPDFORMERROR)
Phosphatidylethanolamine + (GlcN)1(Ino(acyl)-P)1(Man)4(EtN)2(P)2 <=> 1,2-Diacyl-sn-glycerol + (GlcN)1(Ino(acyl)-P)1(Man)4(EtN)3(P)3
  unnamed reaction, rxn39533; KEGG R05924; not balanced as written (CPDFORMERROR)
UDP-xylose + Protein serine <=> UDP + (Xyl)1(Ser)1
  unnamed reaction, rxn39534; KEGG R05925; not balanced as written (CPDFORMERROR)
UDP-galactose + (Xyl)1(Ser)1 <=> UDP + (Gal)1(Xyl)1(Ser)1
  unnamed reaction, rxn39535; KEGG R05926; not balanced as written (CPDFORMERROR)
UDP-galactose + (Gal)1(Xyl)1(Ser)1 <=> UDP + (Gal)2(Xyl)1(Ser)1
  unnamed reaction, rxn39536; KEGG R05927; not balanced as written (CPDFORMERROR)
UDPglucuronate + (Gal)2(Xyl)1(Ser)1 <=> UDP + (Gal)2(GlcA)1(Xyl)1(Ser)1
  unnamed reaction, rxn39537; KEGG R05928; not balanced as written (CPDFORMERROR)
UDP-N-acetyl-D-galactosamine + (Gal)2(GlcA)1(Xyl)1(Ser)1 <=> UDP + (Gal)2(GalNAc)1(GlcA)1(Xyl)1(Ser)1
  unnamed reaction, rxn39538; KEGG R05929; not balanced as written (CPDFORMERROR)
UDP-N-acetylglucosamine + (Gal)2(GlcA)1(Xyl)1(Ser)1 <=> UDP + (Gal)2(GlcA)1(GlcNAc)1(Xyl)1(Ser)1
  unnamed reaction, rxn39539; KEGG R05930; not balanced as written (CPDFORMERROR)
UDPglucuronate + (Gal)2(GalNAc)1(GlcA)1(Xyl)1(Ser)1 <=> UDP + (Gal)2(GalNAc)1(GlcA)2(Xyl)1(Ser)1
  unnamed reaction, rxn39540; KEGG R05931; not balanced as written (CPDFORMERROR)
UDP-N-acetyl-D-galactosamine + (Gal)2(GalNAc)1(GlcA)2(Xyl)1(Ser)1 <=> UDP + (Gal)2(GalNAc)2(GlcA)2(Xyl)1(Ser)1
  unnamed reaction, rxn39541; KEGG R05932; not balanced as written (CPDFORMERROR)
UDPglucuronate + (Gal)2(GalNAc)2(GlcA)2(Xyl)1(Ser)1 <=> UDP + (Gal)2(GalNAc)2(GlcA)3(Xyl)1
  unnamed reaction, rxn39542; KEGG R05933; not balanced as written (CPDFORMERROR)
UDP-N-acetyl-D-galactosamine + (Gal)2(GalNAc)2(GlcA)3(Xyl)1 <=> UDP + (Gal)2(GalNAc)3(GlcA)3(Xyl)1(Ser)1
  unnamed reaction, rxn39543; KEGG R05934; not balanced as written (CPDFORMERROR)
UDPglucuronate + (Gal)2(GlcA)1(GlcNAc)1(Xyl)1(Ser)1 <=> UDP + (Gal)2(GlcA)2(GlcNAc)1(Xyl)1(Ser)1
  unnamed reaction, rxn39544; KEGG R05935; not balanced as written (CPDFORMERROR)
UDP-N-acetylglucosamine + (Gal)2(GlcA)2(GlcNAc)1(Xyl)1(Ser)1 <=> UDP + (Gal)2(GlcA)2(GlcNAc)2(Xyl)1(Ser)1
  unnamed reaction, rxn39545; KEGG R05936; not balanced as written (CPDFORMERROR)
GDP-L-fucose + GM1 <=> GDP + Fucosyl-GM1
  unnamed reaction, rxn39546; KEGG R05944; not balanced as written (CPDFORMERROR)
CMP-N-acetylneuraminate + GD1a <=> CMP + GT1aalpha
  unnamed reaction, rxn39547; KEGG R05945; not balanced as written (CPDFORMERROR)
CMP-N-acetylneuraminate + GD3 <=> CMP + GT3
  unnamed reaction, rxn39548; KEGG R05947; not balanced as written (CPDFORMERROR)
CMP-N-acetylneuraminate + GT1b <=> CMP + GQ1b
  unnamed reaction, rxn39549; KEGG R05950; not balanced as written (CPDFORMERROR)
CMP-N-acetylneuraminate + GT1b <=> CMP + GQ1balpha
  unnamed reaction, rxn39550; KEGG R05951; not balanced as written (CPDFORMERROR)
UDP-N-acetyl-D-galactosamine + GT3 <=> UDP + GT2
  unnamed reaction, rxn39551; KEGG R05952; not balanced as written (CPDFORMERROR)
UDP-galactose + GT2 <=> UDP + GT1c
  unnamed reaction, rxn39552; KEGG R05953; not balanced as written (CPDFORMERROR)
CMP-N-acetylneuraminate + GT1c <=> CMP + GQ1c
  unnamed reaction, rxn39553; KEGG R05954; not balanced as written (CPDFORMERROR)
CMP-N-acetylneuraminate + GQ1c <=> CMP + GP1c
  unnamed reaction, rxn39554; KEGG R05955; not balanced as written (CPDFORMERROR)
CMP-N-acetylneuraminate + CPD-19631 <=> CMP + GM1b
  unnamed reaction, rxn39555; KEGG R05957; not balanced as written (CPDFORMERROR)
CMP-N-acetylneuraminate + GM1b <=> CMP + GD1c
  unnamed reaction, rxn39556; KEGG R05958; not balanced as written (CPDFORMERROR)
CMP-N-acetylneuraminate + GM1b <=> CMP + GD1a
  unnamed reaction, rxn39557; KEGG R05959; not balanced as written (CPDFORMERROR)
UDP-galactose + LacCer <=> UDP + Globotriaosylceramide
  unnamed reaction, rxn39558; KEGG R05960; not balanced as written (CPDFORMERROR)
H2O + Globotriaosylceramide <=> Galactose + LacCer
  unnamed reaction, rxn39559; KEGG R05961; not balanced as written (CPDFORMERROR)
UDP-N-acetyl-D-galactosamine + Globotriaosylceramide <=> UDP + Globoside
  unnamed reaction, rxn39560; KEGG R05962; not balanced as written (CPDFORMERROR)
UDP-galactose + Globoside <=> UDP + Galactosylgloboside
  unnamed reaction, rxn39561; KEGG R05964; not balanced as written (CPDFORMERROR)
UDP-N-acetyl-D-galactosamine + Globoside <=> UDP + IV3GalNAca-Gb4Cer
  unnamed reaction, rxn39562; KEGG R05965; not balanced as written (CPDFORMERROR)
H2O + IV3GalNAca-Gb4Cer <=> N-Acetyl-D-chondrosamine + Globoside
  unnamed reaction, rxn39563; KEGG R05966; not balanced as written (CPDFORMERROR)
CMP-N-acetylneuraminate + Galactosylgloboside <=> CMP + Monosialylgalactosylgloboside
  unnamed reaction, rxn39564; KEGG R05967; not balanced as written (CPDFORMERROR)
UDP-N-acetylglucosamine + N-Acetyl-D-glucosaminyldiphosphodolichol <=> UDP + N,N'-Chitobiosyldiphosphodolichol
  unnamed reaction, rxn39565; KEGG R05970; not balanced as written (CPDFORMERROR)
UDP-N-acetylglucosamine + LacCer <=> UDP + Lc3Cer
  unnamed reaction, rxn39566; KEGG R05971; not balanced as written (CPDFORMERROR)
GDP-mannose + N,N'-Chitobiosyldiphosphodolichol <=> GDP + (GlcNAc)2(Man)1(PP-Dol)1
  unnamed reaction, rxn39567; KEGG R05972; not balanced as written (CPDFORMERROR)
UDP-N-acetylglucosamine + nLc6Cer <=> UDP + nLc7Cer
  unnamed reaction, rxn39568; KEGG R05974; not balanced as written (CPDFORMERROR)
UDP-N-acetylglucosamine + Lc4Cer <=> UDP + nLc5Cer
  unnamed reaction, rxn39569; KEGG R05975; not balanced as written (CPDFORMERROR)
UDP-galactose + Lc3Cer <=> UDP + Lc4Cer
  unnamed reaction, rxn39570; KEGG R05977, R06006; not balanced as written (CPDFORMERROR)
UDP-galactose + Lc4Cer <=> UDP + nLc5Cer
  unnamed reaction, rxn39571; KEGG R05978; not balanced as written (CPDFORMERROR)
H2O + (Glc)3(GlcNAc)2(Man)9(Asn)1 <=> D-Glucose + (Glc)2(GlcNAc)2(Man)9(Asn)1
  unnamed reaction, rxn39572; KEGG R05979; not balanced as written (CPDFORMERROR)
H2O + (Glc)2(GlcNAc)2(Man)9(Asn)1 <=> D-Glucose + (Glc)1(GlcNAc)2(Man)9(Asn)1
  unnamed reaction, rxn39573; KEGG R05980; not balanced as written (CPDFORMERROR)
H2O + (Glc)1(GlcNAc)2(Man)9(Asn)1 <=> D-Glucose + (GlcNAc)2(Man)9(Asn)1
  unnamed reaction, rxn39574; KEGG R05981; not balanced as written (CPDFORMERROR)
UDP-N-acetylglucosamine + (GlcNAc)3(Man)3(Asn)1 <=> UDP + (GlcNAc)4(Man)3(Asn)1
  unnamed reaction, rxn39575; KEGG R05985; not balanced as written (CPDFORMERROR)
UDP-N-acetylglucosamine + (GlcNAc)4(Man)3(Asn)1 <=> UDP + (GlcNAc)5(Man)3(Asn)1
  unnamed reaction, rxn39576; KEGG R05986; not balanced as written (CPDFORMERROR)
UDP-N-acetylglucosamine + (GlcNAc)4(Man)3(Asn)1 <=> UDP + (GlcNAc)5(Man)3(Asn)1
  unnamed reaction, rxn39577; KEGG R05987; not balanced as written (CPDFORMERROR)
GDP-L-fucose + (GlcNAc)4(Man)3(Asn)1 <=> GDP + (GlcNAc)4(LFuc)1(Man)3(Asn)1
  unnamed reaction, rxn39578; KEGG R05988; not balanced as written (CPDFORMERROR)
2 UDP-galactose + (GlcNAc)4(LFuc)1(Man)3(Asn)1 <=> 2 UDP + (Gal)2(GlcNAc)4(LFuc)1(Man)3(Asn)1
  UDP-galactose:N-acetyl-beta-D-glucosaminylglycopeptide beta-1,4-galactosyltransferase, rxn39579; KEGG R05989; not balanced as written (CPDFORMERROR)
2 CMP-N-acetylneuraminate + (Gal)2(GlcNAc)4(LFuc)1(Man)3(Asn)1 <=> 2 CMP + DS 3
  CMP-N-acetylneuraminate:beta-D-galactosyl 1,4-N-acetyl-beta-D-glucosamine alpha 2,6-N-acetylneuraminyltransferase, rxn39580; KEGG R05990; not balanced as written (CPDFORMERROR)
UDP-N-acetylglucosamine + (GlcNAc)5(Man)3(Asn)1 <=> UDP + (GlcNAc)6(Man)3(Asn)1
  unnamed reaction, rxn39581; KEGG R05991; not balanced as written (CPDFORMERROR)
UDP-N-acetylglucosamine + (GlcNAc)6(Man)3(Asn)1 <=> UDP + (GlcNAc)7(Man)3(Asn)1
  unnamed reaction, rxn39582; KEGG R05992; not balanced as written (CPDFORMERROR)
CMP-N-acetylneuraminate + GT1a <=> CMP + GQ1b
  unnamed reaction, rxn39583; KEGG R05995; not balanced as written (CPDFORMERROR)
Neu5Ac + GT1b <=> H2O + GQ1b
  unnamed reaction, rxn39584; KEGG R05996; not balanced as written (CPDFORMERROR)
UDP-N-acetyl-D-galactosamine + GM3 <=> UDP + (Gal)1(GalNAc)1(Glc)1(Neu5Ac)1(Cer)1
  unnamed reaction, rxn39585; KEGG R06011; not balanced as written (CPDFORMERROR)
UDP-N-acetylglucosamine + Lc4Cer <=> UDP + (Gal)2(Glc)1(GlcNAc)2(Cer)1
  unnamed reaction, rxn39586; KEGG R06013; not balanced as written (CPDFORMERROR)
UDP-N-acetylglucosamine + (Man)4 <=> UDP + (GlcNAc)1(Man)4
  unnamed reaction, rxn39587; KEGG R06014; not balanced as written (CPDFORMERROR)
UDP-galactose + (Gal)3(Glc)1(GlcNAc)3(Cer)1 <=> UDP + iso-nLc8Cer
  unnamed reaction, rxn39588; KEGG R06021; not balanced as written (CPDFORMERROR)
GDP-L-fucose + Lc4Cer <=> GDP + III3Fuc-nLc4Cer
  unnamed reaction, rxn39589; KEGG R06025; not balanced as written (MI:C:-15/H:-30/R:1|CI:-1)
CMP-N-acetylneuraminate + Lc4Cer <=> CMP + Sialyl-3-paragloboside
  unnamed reaction, rxn39590; KEGG R06026; not balanced as written (CPDFORMERROR)
UDP-galactose + IV2Fuc-nLc4Cer <=> UDP + Type II B antigen
  unnamed reaction, rxn39591; KEGG R06029; not balanced as written (CPDFORMERROR)
CMP-N-acetylneuraminate + Sialyl-3-paragloboside <=> CMP + 3',8'-LD1
  unnamed reaction, rxn39592; KEGG R06032; not balanced as written (CPDFORMERROR)
UDP-galactose + nLc5Cer <=> UDP + nLc6Cer
  unnamed reaction, rxn39593; KEGG R06033; not balanced as written (CPDFORMERROR)
CMP-N-acetylneuraminate + nLc6Cer <=> CMP + VI3NeuAc-nLc6Cer
  unnamed reaction, rxn39594; KEGG R06037; not balanced as written (CPDFORMERROR)
GDP-L-fucose + nLc6Cer <=> GDP + V3Fuc-nLc6Cer
  unnamed reaction, rxn39595; KEGG R06038; not balanced as written (CPDFORMERROR)
GDP-L-fucose + nLc8Cer <=> GDP + (Gal)4(Glc)1(GlcNAc)3(LFuc)1(Cer)1
  unnamed reaction, rxn39596; KEGG R06039; not balanced as written (CPDFORMERROR)
Sucrose <=> D-Glucose + (Fru)1(*)2
  sucrose:2,1-beta-D-fructan 1-beta-D-fructosyltransferase, rxn39597; KEGG R06059; not balanced as written (CPDFORMERROR)
H2O + 5-Hydroxyisourate => CO2 + (S)(+)-Allantoin
  unnamed reaction, rxn39598; KEGG R06064
GDP-L-fucose + Sialyl-3-paragloboside <=> GDP + IV3NeuAc,III3Fuc-nLc4Cer
  unnamed reaction, rxn39599; KEGG R06075; not balanced as written (CPDFORMERROR)
GDP-L-fucose + VI2Fuc-nLc6 <=> GDP + (Gal)3(Glc)1(GlcNAc)2(LFuc)2(Cer)1
  unnamed reaction, rxn39600; KEGG R06076; not balanced as written (CPDFORMERROR)
D-Glucose + (Fru)1(*)2 <=> Sucrose
  unnamed reaction, rxn39601; KEGG R06079; not balanced as written (CPDFORMERROR)
GDP-L-fucose + iso-nLc8Cer <=> GDP + Monofucosyllactoisooctaosylceramide
  unnamed reaction, rxn39602; KEGG R06089; not balanced as written (CPDFORMERROR)
GDP-L-fucose + Monofucosyllactoisooctaosylceramide <=> GDP + (Gal)4(Glc)1(GlcNAc)3(LFuc)2(Cer)1
  unnamed reaction, rxn39603; KEGG R06090; not balanced as written (CPDFORMERROR)
H2O + Ga2-Cer <=> Galactose + Cerebroside
  unnamed reaction, rxn39604; KEGG R06094; not balanced as written (CPDFORMERROR)
GDP-L-fucose + IV2Fuc-nLc4Cer <=> GDP + III3,IV2Fuc-nLc4Cer
  unnamed reaction, rxn39605; KEGG R06095; not balanced as written (CPDFORMERROR)
UDP-galactose + nLc7Cer <=> UDP + nLc8Cer
  unnamed reaction, rxn39606; KEGG R06097; not balanced as written (CPDFORMERROR)
H2O + (Glc)2(P)1 <=> D-Glucose + D-glucose-6-phosphate
  unnamed reaction, rxn39607; KEGG R06112; not balanced as written (CPDFORMERROR)
H2O + (Gal)1(LFuc)1(Me)1 <=> L-Fucose + Methyl beta-D-galactoside
  unnamed reaction, rxn39609; KEGG R06118; not balanced as written (CPDFORMERROR)
3-phosphoadenylylsulfate + Ga2-Cer <=> Adenosine 3-5-bisphosphate + (Gal)2(S)1(Cer)1
  3'-phosphoadenylyl-sulfate:galactosylceramide 3'-sulfotransferase, rxn39610; KEGG R06122; not balanced as written (CPDFORMERROR)
GDP-mannose + (GlcNAc)2(Man)3(PP-Dol)1 <=> GDP + (GlcNAc)2(Man)4(PP-Dol)1
  GDP-mannose:glycolipid 1,2-alpha-D-mannosyltransferase, rxn39611; KEGG R06127; not balanced as written (CPDFORMERROR)
UDP-N-acetyl-D-mannosamine + Undecaprenyl diphospho N-acetyl-glucosamine <=> UDP + (GlcNAc)1(ManNAc)1(PP-Und)1
  UDP-N-acetyl-D-mannosamine:N-acetyl-beta-D-glucosaminyldiphosphoundecaprenol beta-1,4-N-acetylmannosaminyltransferase, rxn39612; KEGG R06129; not balanced as written (CPDFORMERROR)
H2O + O2 + Substituted amine <=> NH3 + H2O2 + RCHO
  unnamed reaction, rxn39613; KEGG R06133; not balanced as written (MI:C:1/H:2)
2 Sucrose <=> D-Glucose + (Fruf)2(Glc)1
  sucrose:sucrose 1F-beta-D-fructosyltransferase, rxn39614; KEGG R06135; not balanced as written (CPDFORMERROR)
H2O + McOse3Cer <=> Galactose + LacCer
  unnamed reaction, rxn39615; KEGG R06136; not balanced as written (CPDFORMERROR)
2 Melitose <=> Sucrose + (Fruf)1(Gal)2(Glc)1
  raffinose:raffinose alpha-D-galactosyltransferase, rxn39616; KEGG R06139; not balanced as written (CPDFORMERROR)
H2O + D-Galactosyl-3-(N-acetyl-beta-D-galactosaminyl)-L-serine <=> Protein serine + (Gal)1(GalNAc)1
  unnamed reaction, rxn39617; KEGG R06140; not balanced as written (CPDFORMERROR)
H2O + (GlcA)1(GlcN)1(S)2 <=> Glucuronate + N2,6-Disulfo-D-glucosamine
  unnamed reaction, rxn39618; KEGG R06143; not balanced as written (CPDFORMERROR)
UDP-galactose + N-Acetyllactosamine <=> UDP + Linear B type 2 trisaccharide
  unnamed reaction, rxn39619; KEGG R06145; not balanced as written (CPDFORMERROR)
H2O + 2 1,6-alpha-D-Mannosyloligosaccharide <=> D-Mannose + (Man)1(*)2
  unnamed reaction, rxn39620; KEGG R06149; not balanced as written (CPDFORMERROR)
H2O + (Man)1(*)2 <=> D-Mannose + (Man)1(*)2
  unnamed reaction, rxn39621; KEGG R06150; not balanced as written (CPDFORMERROR)
H2O + (Man)1(*)2 <=> D-Mannose + (Man)1(*)2
  unnamed reaction, rxn39622; KEGG R06151; not balanced as written (CPDFORMERROR)
CMP-N-acetylneuraminate + Lc4Cer <=> CMP + 3'-isoLM1
  unnamed reaction, rxn39623; KEGG R06153; not balanced as written (CPDFORMERROR)
GDP-L-fucose + Lc4Cer <=> GDP + Fuc-Lc4Cer
  unnamed reaction, rxn39624; KEGG R06155; not balanced as written (CPDFORMERROR)
H2O + (Glc)1(*)1(Cer)1 <=> Ceramide + Dextrin
  unnamed reaction, rxn39625; KEGG R06157; not balanced as written (CPDFORMERROR)
GDP-L-fucose + Type IA glycolipid <=> GDP + (Gal)2(GalNAc)1(Glc)1(GlcNAc)1(LFuc)2(Cer)1
  unnamed reaction, rxn39626; KEGG R06162; not balanced as written (CPDFORMERROR)
GDP-L-fucose + IV2Fuc-Lc4Cer <=> GDP + IV2Fuc,III4Fuc-Lc4Cer
  unnamed reaction, rxn39627; KEGG R06163; not balanced as written (CPDFORMERROR)
GDP-L-fucose + Type IB glycolipid <=> GDP + (Gal)3(Glc)1(GlcNAc)1(LFuc)2(Cer)1
  unnamed reaction, rxn39628; KEGG R06164; not balanced as written (CPDFORMERROR)
GDP-L-fucose + 3'-isoLM1 <=> GDP + Fuc-3'-isoLM1
  unnamed reaction, rxn39629; KEGG R06165; not balanced as written (CPDFORMERROR)
UDP-N-acetyl-D-galactosamine + IV2Fuc-Lc4Cer <=> UDP + Type IA glycolipid
  unnamed reaction, rxn39630; KEGG R06167; not balanced as written (CPDFORMERROR)
UDP-galactose + IV2Fuc-Lc4Cer <=> UDP + Type IB glycolipid
  unnamed reaction, rxn39631; KEGG R06168; not balanced as written (CPDFORMERROR)
UDP-galactose + Lc4Cer <=> UDP + (Gal)3(Glc)1(GlcNAc)1(Cer)1
  unnamed reaction, rxn39632; KEGG R06169; not balanced as written (CPDFORMERROR)
UDP-N-acetylglucosamine + (MurNAc)1(D-Ala-D-Ala-Lys-D-Glu-Ala)1(PP-Und)1 <=> UDP + (GlcNAc)1(MurNAc)1(D-Ala-D-Ala-Lys-D-Glu-Ala)1(PP-Und)1
  unnamed reaction, rxn39633; KEGG R06172; not balanced as written (CPDFORMERROR)
UDP-N-acetylglucosamine + (MurNAc)1(D-Ala-D-Ala-Lys-gamma-D-Glu-Ala)1(PP-Und)1 <=> UDP + (GlcNAc)1(MurNAc)1(D-Ala-D-Ala-Lys-gamma-D-Glu-Ala)1(PP-Und)1
  unnamed reaction, rxn39634; KEGG R06173; not balanced as written (CPDFORMERROR)
ATP + CELB <=> ADP + (Glc)2(P)1
  unnamed reaction, rxn39635; KEGG R06176; not balanced as written (CPDFORMERROR)
(GlcNAc)1(MurNAc)1(D-Ala-D-Ala-A2pm-gamma-D-Glu-Ala)1(PP-Und)1 <=> Bactoprenyl diphosphate + (GlcNAc)1(MurNAc)1(*)1(D-Ala-D-Ala-A2pm-gamma-D-Glu-Ala)1(PP-Und)1
  unnamed reaction, rxn39636; KEGG R06177; not balanced as written (CPDFORMERROR)
(GlcNAc)1(MurNAc)1(D-Ala-D-Ala-Lys-gamma-D-Glu-Ala)1(PP-Und)1 <=> Bactoprenyl diphosphate + (GlcNAc)1(MurNAc)1(*)1(D-Ala-D-Ala-Lys-gamma-D-Glu-Ala)1(PP-Und)1
  unnamed reaction, rxn39637; KEGG R06179; not balanced as written (CPDFORMERROR)
UDP-glucose + (Rib-ol)1(*)2(P)1 <=> UDP + (Glc)1(Rib-ol)1(*)2(P)1
  UDP-glucose:poly(ribitol-phosphate) beta-D-glucosyltransferase, rxn39638; KEGG R06181; not balanced as written (CPDFORMERROR)
UDP-N-acetylglucosamine + (Rib-ol)1(*)2(P)1 <=> UDP + (GlcNAc)1(Rib-ol)1(*)2(P)1
  UDP-N-acetyl-D-glucosamine:poly(ribitol-phosphate)acetylglucosaminyltransferase, rxn39639; KEGG R06182; not balanced as written (CPDFORMERROR)
UDP-N-acetyl-D-galactosamine + IV2Fuc-nLc4Cer <=> UDP + Type II A antigen
  unnamed reaction, rxn39640; KEGG R06187; not balanced as written (CPDFORMERROR)
CMP-N-acetylneuraminate + N-Acetyllactosamine <=> CMP + (Gal)1(GlcNAc)1(Neu5Ac)1
  CMP-N-acetylneuraminate:beta-D-galactosyl-1,4-N-acetyl-beta-D-glucosamine alpha-2,6-N-acetylneuraminyltransferase, rxn39641; KEGG R06188; not balanced as written (CPDFORMERROR)
UDP-N-acetylglucosamine + nLc6Cer <=> UDP + (Gal)3(Glc)1(GlcNAc)3(Cer)1
  unnamed reaction, rxn39642; KEGG R06189; not balanced as written (CPDFORMERROR)
UDP-galactose + VI2Fuc-nLc6 <=> UDP + (Gal)4(Glc)1(GlcNAc)2(LFuc)1(Cer)1
  unnamed reaction, rxn39643; KEGG R06190; not balanced as written (CPDFORMERROR)
UDP-N-acetyl-D-galactosamine + (Gal)4(GalNAc)1(Glc)1(GlcNAc)2(LFuc)2(Cer)1 <=> UDP + Type IIIAb
  unnamed reaction, rxn39644; KEGG R06191; not balanced as written (CPDFORMERROR)
UDP-galactose + (Gal)3(GalNAc)1(Glc)1(GlcNAc)2(LFuc)1(Cer)1 <=> UDP + (Gal)4(GalNAc)1(Glc)1(GlcNAc)2(LFuc)1(Cer)1
  unnamed reaction, rxn39645; KEGG R06192; not balanced as written (CPDFORMERROR)
UDP-N-acetyl-D-galactosamine + VI2Fuc-nLc6 <=> UDP + (Gal)3(GalNAc)1(Glc)1(GlcNAc)2(LFuc)1(Cer)1
  unnamed reaction, rxn39646; KEGG R06193; not balanced as written (CPDFORMERROR)
UDP-N-acetyl-D-galactosamine + Type IIIH glycolipid <=> UDP + Type IIIA glycolipid
  unnamed reaction, rxn39647; KEGG R06197; not balanced as written (CPDFORMERROR)
UDP-galactose + Type II A antigen <=> UDP + (Gal)3(GalNAc)1(Glc)1(GlcNAc)1(LFuc)1(Cer)1
  unnamed reaction, rxn39648; KEGG R06198; not balanced as written (CPDFORMERROR)
H2O + (Gal)1(*)2 <=> Galactose
  unnamed reaction, rxn39649; KEGG R06202; not balanced as written (CPDFORMERROR)
H2O + (LAra)1(*)2 <=> C11476
  unnamed reaction, rxn39650; KEGG R06205; not balanced as written (CPDFORMERROR)
H2O + (Man)1(*)2 <=> D-Mannose
  unnamed reaction, rxn39651; KEGG R06207; not balanced as written (CPDFORMERROR)
H2O + (Fru)1(*)2 <=> D-Fructose
  unnamed reaction, rxn39652; KEGG R06208; not balanced as written (CPDFORMERROR)
UDP-galactose <=> UDP + (Gal)1(*)2
  unnamed reaction, rxn39653; KEGG R06210; not balanced as written (CPDFORMERROR)
GDP-mannose <=> GDP + (Man)1(*)2
  unnamed reaction, rxn39654; KEGG R06213; not balanced as written (CPDFORMERROR)
CMP-N-acetylneuraminate + Lc4Cer <=> CMP + Sialyl-6-paragloboside
  unnamed reaction, rxn39655; KEGG R06215; not balanced as written (CPDFORMERROR)
CMP-N-acetylneuraminate + nLc6Cer <=> CMP + VI6NeuAc-nLc6Cer
  unnamed reaction, rxn39656; KEGG R06216; not balanced as written (CPDFORMERROR)
GDP-L-fucose + V3Fuc-nLc6Cer <=> GDP + V3Fuc,III3Fuc-nLc6Cer
  unnamed reaction, rxn39657; KEGG R06221; not balanced as written (CPDFORMERROR)
GDP-L-fucose + (Gal)4(Glc)1(GlcNAc)3(LFuc)1(Cer)1 <=> GDP + (Gal)4(Glc)1(GlcNAc)3(LFuc)2(Cer)1
  unnamed reaction, rxn39658; KEGG R06222; not balanced as written (CPDFORMERROR)
GDP-L-fucose + (Gal)4(Glc)1(GlcNAc)3(LFuc)2(Cer)1 <=> GDP + (Gal)4(Glc)1(GlcNAc)3(LFuc)3(Cer)1
  unnamed reaction, rxn39659; KEGG R06224; not balanced as written (CPDFORMERROR)
GDP-L-fucose + (Gal)3(Glc)1(GlcNAc)2(LFuc)2(Cer)1 <=> GDP + (Gal)3(Glc)1(GlcNAc)2(LFuc)3(Cer)1
  unnamed reaction, rxn39660; KEGG R06227; not balanced as written (CPDFORMERROR)
GDP-L-fucose + nLc6Cer <=> GDP + III3Fuc-nLc6Cer
  unnamed reaction, rxn39661; KEGG R06230; not balanced as written (CPDFORMERROR)
UDP-L-arabinose <=> UDP + (LAra)1(*)2
  unnamed reaction, rxn39662; KEGG R06231; not balanced as written (CPDFORMERROR)
CMP-N-acetylneuraminate + V3Fuc-nLc6Cer <=> CMP + (Gal)3(Glc)1(GlcNAc)2(LFuc)1(Neu5Ac)1(Cer)1
  unnamed reaction, rxn39663; KEGG R06232; not balanced as written (CPDFORMERROR)
UDP-galactose + Cerebroside <=> UDP + Ga2-Cer
  unnamed reaction, rxn39664; KEGG R06234; not balanced as written (CPDFORMERROR)
CDP-ribitol <=> CMP + (Rib-ol)1(*)2(P)1
  unnamed reaction, rxn39665; KEGG R06235; not balanced as written (CPDFORMERROR)
GDP-mannose + (GlcNAc)2(Man)2(PP-Dol)1 <=> GDP + (GlcNAc)2(Man)3(PP-Dol)1
  GDP-D-mannose:D-Man-alpha-(1->3)-D-Man-beta-(1->4)-D-GlcNAc-beta-(1->4)-D-GlcNAc-diphosphodolichol alpha-6-mannosyltransferase, rxn39666; KEGG R06238; not balanced as written (CPDFORMERROR)
H2O + 2 Pectate <=> (GalA)2
  unnamed reaction, rxn39667; KEGG R06239; not balanced as written (CPDFORMERROR)
H2O + 2 Pectate <=> (4dGlc)1(GalA)1
  unnamed reaction, rxn39668; KEGG R06240; not balanced as written (CPDFORMERROR)
Hyaluronate <=> (4dGlc)1(GlcNAc)1
  unnamed reaction, rxn39669; KEGG R06242; not balanced as written (CPDFORMERROR)
2 Amylose <=> (Glc)3(*)1
  unnamed reaction, rxn39670; KEGG R06243; not balanced as written (CPDFORMERROR)
O2 + CELB <=> H2O2 + (Glc)1(Glc-1,5-lactone)1
  unnamed reaction, rxn39671; KEGG R06244; not balanced as written (CPDFORMERROR)
CELB <=> (Glc)1(Man)1
  unnamed reaction, rxn39672; KEGG R06245; not balanced as written (CPDFORMERROR)
CELB + A <=> AH2 + (Glc)1(Glc-1,5-lactone)1
  unnamed reaction, rxn39673; KEGG R06246; not balanced as written (CPDFORMERROR)
CELB + C15602 <=> (Glc)1(Glc-1,5-lactone)1 + p-Hydroquinone
  unnamed reaction, rxn39674; KEGG R06247; not balanced as written (CPDFORMERROR)
(4dGlc)1(GalA)1 <=> 2 5-Dehydro-4-deoxy-D-glucuronate
  unnamed reaction, rxn39675; KEGG R06249; not balanced as written (CPDFORMERROR)
Dolichyl phosphate D-mannose + (GlcNAc)2(Man)7(PP-Dol)1 <=> Dolichyl phosphate + (GlcNAc)2(Man)8(PP-Dol)1
  unnamed reaction, rxn39676; KEGG R06260; not balanced as written (CPDFORMERROR)
CMP-N-acetylneuraminate + (Gal)2(GalNAc)3(Neu5Gc)1(Ser/Thr)1 <=> CMP + (Gal)2(GalNAc)3(Neu5Ac)1(Neu5Gc)1(Ser/Thr)1
  unnamed reaction, rxn39677; KEGG R06273; not balanced as written (CPDFORMERROR)
CMP-N-acetylneuraminate + (Gal)2(GalNAc)3(Neu5Ac)1(Neu5Gc)1(Ser/Thr)1 <=> CMP + (Gal)2(GalNAc)3(Neu5Ac)2(Neu5Gc)1(Ser/Thr)1
  unnamed reaction, rxn39678; KEGG R06274; not balanced as written (CPDFORMERROR)
2 ADP + 2 Phosphate + Chlorophyllide + Oxidizedferredoxin <=> 2 H2O + 2 ATP + Protochlorophyllide + Reducedferredoxin
  ATP-dependent ferredoxin:protochlorophyllide-a 7,8-oxidoreductase, rxn39679; KEGG R06282
H2O + 3'-LM1-NeuGc <=> Ceramide + nLc4
  unnamed reaction, rxn39680; KEGG R06283; not balanced as written (CPDFORMERROR)
Copalyl diphosphate => PPi + Palustradiene
  ent-Copalyl-diphosphate diphosphate-lyase [ent-abieta-8(14),12-diene-forming], rxn39685; KEGG R06304; MetaCyc RXN-8513
H2O + syn-Copalyl diphosphate <=> PPi + Aphidicolan-16beta-ol
  9alpha-Copalyl-diphosphate diphosphate-lyase (aphidicolan-16beta-ol-forming), rxn39686; KEGG R06313; Rhea 26213, 26214, 26215, 26216
10beta,14beta-dihydroxytaxa-4(20),11-dien-5alpha-yl acetate => 10-Deacetyl-2-debenzoylbaccatin III
  unnamed reaction, rxn39687; KEGG R06319; MetaCyc RXN-8863; not balanced as written (MI:H:-2/O:5)
NADPH + O2 + H+ + Abietadiene => H2O + NADP + Abietol
  Abietadiene,NADPH:oxygen oxidoreductase (18-hydroxylating), rxn39688; KEGG R06351
NADPH + O2 + H+ + Abietol => 2 H2O + NADP + Abietal
  Abietadienol,NADPH:oxygen oxidoreductase (18-hydroxylating), rxn39689; KEGG R06354
AH2 + (+)-(S)-Carvone <=> (1R,4S)-Iso-dihydrocarvone + A
  carvone reductase, rxn39692; KEGG R06372; not balanced as written (MI:H:2/N:1/R:1)
(4S,6S)-cis-Carveol => 2 H+ + (+)-(S)-Carvone
  unnamed reaction, rxn39693; dG'0 -11.3 +/- 0.6 kcal/mol (eQuilibrator); KEGG R06375; not balanced as written (CI:2)
NAD + (1R,2R,4R)-Dihydrocarveol <=> NADH + H+ + (1R,4R)-Dihydrocarvone
  menth-8-en-2-ol:NAD+ oxidoreductase, rxn39694; dG'0 2.2 +/- 0.4 kcal/mol (eQuilibrator); KEGG R06376; MetaCyc RXN-9424; Rhea 32391, 32392, 32393, 32394
NAD + (1R,2R,4S)-Iso-dihydrocarveol <=> NADH + H+ + (1R,4S)-Iso-dihydrocarvone
  menth-8-en-2-ol:NAD+ oxidoreductase, rxn39695; dG'0 2.2 +/- 0.4 kcal/mol (eQuilibrator); KEGG R06377; MetaCyc RXN-9426; Rhea 32411, 32412, 32413, 32414
NAD + (1R,2S,4S)- Neoiso-dihydrocarveol <=> NADH + H+ + (1R,4S)-Iso-dihydrocarvone
  menth-8-en-2-ol:NAD+ oxidoreductase, rxn39697; dG'0 2.2 +/- 0.4 kcal/mol (eQuilibrator); KEGG R06379; MetaCyc RXN-9425; Rhea 32407, 32408, 32409, 32410
NAD + (1S,2S,4R)-Iso-dihydrocarveol <=> NADH + H+ + (1S,4R)-Iso-dihydrocarvone
  menth-8-en-2-ol:NAD+ oxidoreductase, rxn39698; dG'0 2.2 +/- 0.4 kcal/mol (eQuilibrator); KEGG R06382; MetaCyc RXN-9433; Rhea 32415, 32416, 32417, 32418
NAD + (1S,2S,4S)-Dihydrocarveol <=> NADH + H+ + (1S,4S)-Dihydrocarvone
  menth-8-en-2-ol:NAD+ oxidoreductase, rxn39699; dG'0 2.2 +/- 0.4 kcal/mol (eQuilibrator); KEGG R06383; MetaCyc RXN-9429; Rhea 32395, 32396, 32397, 32398
NAD + (1S,2R,4R)-Neoiso-dihydrocarveol <=> NADH + H+ + (1S,4R)-Iso-dihydrocarvone
  menth-8-en-2-ol:NAD+ oxidoreductase, rxn39700; dG'0 2.2 +/- 0.4 kcal/mol (eQuilibrator); KEGG R06384; MetaCyc RXN-9434; Rhea 32419, 32420, 32421, 32422
NAD + (1S,2R,4S)-Neo-dihydrocarveol <=> NADH + H+ + (1S,4S)-Dihydrocarvone
  menth-8-en-2-ol:NAD+ oxidoreductase, rxn39701; dG'0 2.2 +/- 0.4 kcal/mol (eQuilibrator); KEGG R06385; MetaCyc RXN-9430; Rhea 32399, 32400, 32401, 32402
NADPH + O2 + H+ + (1R,4S)-Iso-dihydrocarvone => H2O + NADP + (4S,7R)-4-Isopropenyl-7-methyl-2-oxo-oxepanone
  NADPH:oxygen oxidoreductase, rxn39703; KEGG R06387; MetaCyc RXN-9420
NADPH + O2 + H+ + (1S,4R)-Iso-dihydrocarvone => H2O + NADP + (3S,6R)-6-Isopropenyl-3-methyl-2-oxo-oxepanone
  NADPH:oxygen oxidoreductase, rxn39704; KEGG R06388; MetaCyc RXN-9435
NADPH + O2 + H+ + (1S,4S)-Dihydrocarvone => H2O + NADP + (3S,6S)-6-Isopropenyl-3-methyl-2-oxo-oxepanone
  NADPH:oxygen oxidoreductase, rxn39705; KEGG R06389; MetaCyc RXN-9431
H2O + (4R,7R)-4-Isopropenyl-7-methyl-2-oxo-oxepanone => H+ + (3R)-6-Hydroxy-3-isopropenyl-heptanoate
  monoterpene epsilon-lactone hydrolase, rxn39706; KEGG R06390
H2O + (3S,6R)-6-Isopropenyl-3-methyl-2-oxo-oxepanone => H+ + (5R)-6-Hydroxy-5-isopropenyl-2-methylhexanoate
  isopropenylmethyloxepan-2-one lactonohydrolase, rxn39707; KEGG R06391
H2O + (3S,6S)-6-Isopropenyl-3-methyl-2-oxo-oxepanone => H+ + (5S)-6-Hydroxy-5-isopropenyl-2-methylhexanoate
  monoterpene epsilon-lactone hydrolase, rxn39708; KEGG R06393
NADPH + O2 + H+ + (1S,4R)-1-Hydroxy-2-oxolimonene => H2O + NADP + (4R)-7-Hydroxy-4-isopropenyl-7-methyl-2-oxo-oxepanone
  (1S,4R)-1-hydroxymenth-8-en-2-one,NADPH:oxygen oxidoreductase, rxn39710; KEGG R06400
O2 + AH2 + alpha-Pinene <=> H2O + Myrtenol + A
  alpha-Pinene dehydrogenase, rxn39711; KEGG R06401; not balanced as written (MI:H:2/N:1/R:1)
O2 + 2 H+ + 2 e- + alpha-Pinene <=> H2O + Pinocarveol
  alpha-Pinene monooxygenase, rxn39712; KEGG R06404; not balanced as written (MI:R:-2|CI:-2)
NADH + O2 + H+ + alpha-Pinene => H2O + NAD + alpha-Pinene-oxide
  alpha-Pinene monooxygenase, rxn39713; KEGG R06406
NADPH + H+ + Pulegone <=> NADP + l-Menthone
  (-)-menthone:NADP+ oxidoreductase, rxn39715; dG'0 -1.4 +/- 0.7 kcal/mol (eQuilibrator); KEGG R06419; MetaCyc RXN-5163; Rhea 25641, 25642, 25643, 25644
L-Glutamate + dTDP-3-oxo-6-deoxy-alpha-D-glucose <=> 2-Oxoglutarate + dTDP-3-amino-3,6-dideoxy-D-glucose
  dTDP-3-amino-3,6-dideoxy-alpha-D-glucopyranose:2-oxoglutarate aminotransferase, rxn39717; dG'0 6.7 +/- 0.6 kcal/mol (eQuilibrator); KEGG R06423; Rhea 31667, 31668, 31669, 31670
L-Glutamate + dTDP-3-oxo-4,6-dideoxy-alpha-D-glucose <=> 2-Oxoglutarate + dTDP-3-amino-3,4,6-trideoxy-alpha-D-glucose
  dTDP-3-amino-3,4,6-trideoxy-D-glucose:2-oxoglutarate aminotransferase, rxn39718; dG'0 6.7 +/- 0.6 kcal/mol (eQuilibrator); KEGG R06426; Rhea 39907, 39908, 39909, 39910
NADPH + H+ + dTDP 1-ester with (6R)-5,6-dihydro-4-hydroxy-6-methyl-5-oxo-2H-pyran <=> NADP + dTDP-4-oxo-2,6-dideoxy-alpha-D-glucose
  unnamed reaction, rxn39719; dG'0 -2.2 +/- 0.4 kcal/mol (eQuilibrator); KEGG R06430
dTDP-D-olivose => 2 H+ + dTDP-4-oxo-2,6-dideoxy-alpha-D-glucose
  unnamed reaction, rxn39721; dG'0 -11.3 +/- 0.6 kcal/mol (eQuilibrator); KEGG R06446; not balanced as written (CI:-2)
2 NADPH + 2 O2 + 2 H+ + 5-O-beta-D-Mycaminosyltylactone => 3 H2O + 2 NADP + 20-Oxo-5-O-beta-mycaminosyltylactone
  unnamed reaction, rxn39722; KEGG R06449
6 NADPH + 13 H+ + Malonyl-CoA + 6 Methylmalonyl-CoA => H2O + 6 NADP + 7 CoA + 7 CO2 + 8,8a-Deoxyoleandolide
  unnamed reaction, rxn39723; KEGG R06453
2 NADPH + 2 O2 + 2 H+ + 8,8a-Deoxyoleandolide => 3 H2O + 2 NADP + Oleandolide
  unnamed reaction, rxn39724; KEGG R06454